HLCS, holocarboxylase synthetase (biotin-(proprionyl-CoA-carboxylase (ATP-hydrolysing)) ligase) (Macaca mulatta)
============================================================

Lipid-related gene in the LIPID MAPS Proteome Database (LMP014212). Gene ID 694733.

Alternate names: holocarboxylase synthetase (biotin-(proprionyl-CoA-carboxylase (ATP-hydrolysing)) ligase);
Map Location: chromosome:3